Lysine degradation in Dictyostelium discoideum (Social amoeba)

Class: Amino-acid metabolism

Member: Glutaryl-CoA dehydrogenase, mitochondrial, gene gcdh, UniProt Q54R47, EC 1.3.8.6
  glutaryl-CoA + oxidized [electron-transfer flavoprotein] + 2 H(+) = (2E)-butenoyl-CoA + reduced [electron-transfer flavoprotein] + CO2 [RHEA:13389]
  Cofactors: FAD
  Location: Mitochondrion matrix
